Transcriptome and Metabonomics Combined Analysis Revealed the Defense Mechanism Involved in Hydrogen-Rich Water-Regulated Cold Stress Response of Tetrastigma hemsleyanum
Transcriptome and Metabonomics Combined Analysis Revealed the Defense Mechanism Involved in Hydrogen-Rich Water-Regulated Cold Stress Response of Tetrastigma hemsleyanum. Yuxiu Liu, et al. Front Plant Sci. 2022;13:889726. PMC9260428, F10

The DEGs and DEMs involved in the phenylpropanoid biosynthesis pathway in response to cold stress. The blue pattern represents the metabolites or genes that changed under CK, TH-0%, and TH-75% groups. The rectangle is divided into three equal parts (the left of the rectangle represents DEGs or DEMs in CK, the middle of the rectangle represents DEGs or DEMs in TH-0%, and the right of the rectangle represents DEGs or DEMs in TH-75%). The color in the rectangle indicates that the genes or metabolites were regulated (red indicates upregulation and blue indicates downregulation). AtBG1: beta-glucosidase; PAL: phenylalanine ammonia-lyase; CCR: cinnamoyl-CoA reductase; PX: peroxidase; HCT: shikimate O-hydroxy cinnamoyl transferase; TOGT1: scopoletin glucosyltransferase; F6H: feruloyl-CoA 6-hydroxylase; CSE: caffeoyl shikimate esterase; 5BST: 5-O-(4-coumaroyl)-D-quinate 3′-monooxygenase; CAD: cinnamyl-alcohol dehydrogenase; and COMT: caffeic acid 3-O-methyltransferase.
